Reaction: NADH + 3-keto-beta-D-galactose + H(+) = beta-D-galactose + NAD(+)
Mass and charge balanced.
Compounds:
- NADH (MNXM10; chebi:57945), C21H27N7O14P2, charge -2, SMILES NC(=O)C1=CN([C@@H]2O[C@H](COP(=O)([O-])OP(=O)([O-])OC[C@H]3O[C@@H](N4C=NC5=C4N=CN=C5N)[C@H](O)[C@@H]3O)[C@@H](O)[C@H]2O)C=CC1
- 3-keto-beta-D-galactose (MNXM1103441; chebi:27453), C6H10O6, charge 0, SMILES O=C1[C@@H](O)[C@H](O)O[C@H](CO)[C@@H]1O
- H(+) (MNXM1; mnx:PROTON), H, charge 1, SMILES [H+]
- beta-D-galactose (MNXM112; chebi:27667), C6H12O6, charge 0, SMILES OC[C@H]1O[C@@H](O)[C@H](O)[C@@H](O)[C@H]1O
- NAD(+) (MNXM8; chebi:57540), C21H26N7O14P2, charge -1, SMILES NC(=O)C1=CC=C[N+]([C@@H]2O[C@H](COP(=O)([O-])OP(=O)([O-])OC[C@H]3O[C@@H](N4C=NC5=C4N=CN=C5N)[C@H](O)[C@@H]3O)[C@@H](O)[C@H]2O)=C1

The same reaction in each source database:
- ModelSEED: NAD + beta D-Galactose = NADH + H+ + 3-Keto-beta-D-galactose

Names: RXN0-6730.c

Source identifiers: ModelSEED rxn28788
MetaNetX MNXR178523
